RFK (Homo sapiens): relations recorded in KEGG
These relations were computed from reaction records, so a cited paper may support only one of the underlying steps.

RFK catalyses a step that follows the step catalysed by ENTPD3; PNPT1.
RFK catalyses a step that precedes the step catalysed by ENTPD3; PNPT1.